Utilization of amino acids

Organism: Bacillus subtilis 168
Source: SubtiWiki functional category

Genes and their functions:
- aimA (BSU_02120): low affinity uptake of serine, glutamate, asparagine, glycine, alanine, and beta-alanine
   product: amino acid importer A
   reaction: uptake of serine [PMID 32743959], glutamate [PMID 33481774], asparagine [PMID 38193659], glycine [PMID 38470260], diaminopropionate [PMID 38470260], alanine [PMID 38470260], and beta-alanine [PMID 38470260] (symport with H+)
   kinetics: KS for glutamate:; - 3.2 mM (at external KCl concentration of 0.1 mM) [PMID 33481774]; - 2.3 mM (at external KCl concentration of 5 mM) [PMID 33481774]
   localization: membrane [PMID 18763711]
- alsT (BSU_18120): uptake of glutamine
   product: putative glutamine transporter
   localization: cell membrane (according to Swiss-Prot), membrane [PMID 18763711]
- glnH (BSU_27440): glutamine uptake
   product: glutamine ABC transporter (binding protein)
   localization: attached to the membrane via glnM-glnP [PMID 10092453]
- glnK (BSU_02440): regulation of the glsA-glnT operon
   product: two-component sensor kinase
   reaction: autophosphorylation, phosphorylation of glnL; ATP + protein L-histidine => ADP + protein N-phospho-L-histidine (according to UniProt)
   modification: autophosphorylation on a His residue
   localization: cell membrane (according to UniProt)
- glnL (BSU_02450): regulation of the glsA-glnT operon
   product: two-component response regulator
   effectors: phosphorylation likely affects DNA-binding activity
   modification: phosphorylated by glnK on an Asp residue
   localization: cytoplasm (according to Swiss-Prot)
- glnM (BSU_27450): glutamine uptake
   product: glutamine ABC transporter (membrane protein)
   localization: cell membrane [PMID 10092453]
- glnP (BSU_27460): glutamine uptake
   product: glutamine ABC transporter (membrane protein)
   localization: cell membrane [PMID 10092453]
- glnQ (BSU_27430): glutamine uptake
   product: glutamine ABC transporter (ATP-binding protein)
   localization: attached to the membrane via glnM-glnP [PMID 10092453]
- glnT (BSU_02420): glutamine uptake
   product: glutamine transporter (proton symport)
   localization: cell membrane (according to UniProt)
- glsA (BSU_02430): glutamine degradation
   product: glutaminase
   EC: 3.5.1.2
   reaction: H2O + L-glutamine => L-glutamate + NH4+ (according to UniProt)
- gltT (BSU_10220): glutamate and aspartate uptake
   product: major Na+-coupled glutamate/ aspartate symport protein
   reaction: uptake of glutamate and aspartate; uptake of glyphosate and glufosinate [PMID 30666812]
   effectors: aspartate uptake is competitively inhibited by glutamate [PMID 29995990]
   kinetics: Km values: 37 +/- 5 µM for glutamate, 41 +/- 9 µM for aspartate [PMID 25344233]; KS for glutamate:; - 300 nM (at external KCl concentration of 0.1 mM) [PMID 33481774]; - 60 nM (at external KCl concentration of 5 mM) [PMID 33481774]
   localization: cell membrane [PMID 18763711]
- gudB (BSU_22960): glutamate utilization, control of gltC activity
   product: glutamate dehydrogenase, trigger enzyme
   EC: 1.4.1.2
   reaction: H2O + L-glutamate + NAD+ => 2-oxoglutarate + H+ + NADH + NH4+ (according to UniProt)
   cofactors: NAD+/NADH + H+
   effectors: gudB activity is inhibited by binding of gltA-gltB at low glutamate concentrations to prevent a futile cycle of glutamate synthesis and degradation [PMID 34931064]
   modification: phosphorylated on Arg-56, Arg-83, and Arg-421 and/or Arg-423 [PMID 22517742]
- rocG (BSU_37790): arginine utilization, controls the activity of gltC
   product: glutamate dehydrogenase
   EC: 1.4.1.2
   reaction: H2O + L-glutamate + NAD+ => 2-oxoglutarate + H+ + NADH + NH4+ (according to UniProt); controls the activity of the gltC transcription activator [PMID 17608797]
   cofactors: NAD+/NADH + H+
   kinetics: KM [glutamate] = 2.9 mM, KM [ammonium] = 18 mM [PMID 20630473]
- ylaM (BSU_14830): glutamine degradation
   product: glutaminase
   EC: 3.5.1.2
   reaction: H2O + L-glutamine => L-glutamate + NH4+ (according to UniProt)
- gabP (BSU_06310): utilization of gamma-amino butyric acid
   product: gamma-aminobutyrate permease
   reaction: uptake of gamma-amino butyrate [PMID 24142252]; minor transporter for proline (allows growth with proline in the absence of the major transporters putP and opuE) [PMID 24142252]
   localization: cell membrane (according to UniProt)
- opuE (BSU_06660): compatible solute transport
   product: proline transporter
   localization: cell membrane (according to UniProt)
- putB (BSU_03200): proline utilization
   product: proline dehydrogenase (L-proline, FAD)
   EC: 1.5.99.8
   reaction: quinone + L-proline => (S)-1-pyrroline-5-carboxylate + quinol + H+ (according to UniProt)
   cofactors: FAD (according to UniProt)
- putC (BSU_03210): proline utilization
   product: 1-pyrroline-5-carboxylate dehydrogenase
   EC: 1.5.1.12
   reaction: H2O + L-glutamate 5-semialdehyde + NAD+ => 2 H+ + L-glutamate + NADH (according to UniProt)
- putP (BSU_03220): proline uptake
   product: high affinity proline permease
   reaction: uptake of proline coupled to the uptake of sodium ions
   localization: cell membrane (according to UniProt)
- putR (BSU_03230): regulation of proline utilization
   product: transcriptional activator (PucR family)
   reaction: transcription activation of the proline utilization operon putB-putC-putP in the presence of proline  [PMID 21840319, 21964733]
   cofactors: proline acts as co-activator  [PMID 21840319]
   effectors: proline activates PutR  [PMID 21840319]
- ahrC (BSU_24250): transcriptional regulator of arginine metabolic genes
   product: transcriptional regulator (ArgR family)
   reaction: transcriptional activator/ repressor of genes involved in arginine metabolism
   cofactors: L-arginine is the co-factor required for transcription repression/ activation [PMID 18007040]
   effectors: L-arginine is the co-factor required for transcription repression/ activation [PMID 18007040]
   localization: Cytoplasm
- rocA (BSU_37780): arginine, ornithine and citrulline utilization
   product: 3-hydroxy-1-pyrroline-5-carboxylate dehydrogenase
   EC: 1.5.1.12
   reaction: H2O + L-glutamate 5-semialdehyde + NAD+ => 2 H+ + L-glutamate + NADH (according to UniProt)
   modification: phosphorylation on (Thr-2 OR Thr-4 OR Tyr-5) [PMID 17218307]
- rocB (BSU_37770): citrulline utilization
   product: N-carbamoyl-L-ornithine hydrolase
   reaction: citrulline + H2O + 2 H+ => ornithine + carbamate (decays spontaneously to CO2 and NH4+) [PMID 37343703]
   cofactors: Mn2+ [PMID 37343703]
   kinetics: KM for citrulline: 7.35 mM [PMID 37343703]; vmax: 29.8 min-1 [PMID 37343703]
- rocC (BSU_37760): arginine, ornithine and citrulline uptake
   product: major transporter for arginine
   reaction: uptake of arginine [PMID 38483038]
   localization: cell membrane (according to UniProt)
- rocD (BSU_40340): arginine, ornithine and citrulline utilization
   product: ornithine transaminase
   EC: 2.6.1.13
   reaction: 2-oxocarboxylate + L-ornithine => L-α-amino acid + L-glutamate 5-semialdehyde (according to UniProt)
   cofactors: PLP (according to UniProt)
   localization: cytoplasm (according to UniProt)
- rocE (BSU_40330): arginine, ornithine and citrulline uptake
   product: amino acid permease
   localization: cell membrane (according to UniProt),  membrane associated [PMID 18763711]
- rocF (BSU_40320): arginine utilization
   product: arginase
   EC: 3.5.3.1
   reaction: H2O + L-arginine => L-ornithine + urea (according to UniProt)
   cofactors: Mn2+ [PMID 34160574]
   kinetics: Km for arginine: 4.6 mM [PMID 23625224]
   modification: phosphorylated on Ser-68 [PMID 20509597]
- rocG (BSU_37790): arginine utilization, controls the activity of gltC
   product: glutamate dehydrogenase
   EC: 1.4.1.2
   reaction: H2O + L-glutamate + NAD+ => 2-oxoglutarate + H+ + NADH + NH4+ (according to UniProt); controls the activity of the gltC transcription activator [PMID 17608797]
   cofactors: NAD+/NADH + H+
   kinetics: KM [glutamate] = 2.9 mM, KM [ammonium] = 18 mM [PMID 20630473]
- rocR (BSU_40350): transcriptional activator of arginine utilization operons
   product: transcriptional activator
   reaction: has ATPase activity: ATP + H2O => ADP + H+ + phosphate [PMID 37343703]; transcription activation at sigL-dependent promoters of rocABC, rocDEF, and rocG [PMID 37343703]
   cofactors: ornithine is required for ATPase activity and RocR-dependent transcription activation [PMID 37343703]
   effectors: ornithine is required for ATPase activity and RocR-dependent transcription activation [PMID 37343703]; ATP binding and hydrolysis are required for the formation of the transcriptionally active hexamers [PMID 37343703]
- sr1 (BSU_14629): control of arginine metabolism, glycolysis, and sporulation
   product: small regulatory RNA, regulatory peptide
   reaction: hybridizes to ahrC and kinA mRNA and inhibits ahrC and kinA translation [PMID 34478554, 17020585]; Interactions; ahrC mRNA-sr1 RNA [PMID 20444087]; kinA mRNA-sr1 RNA [PMID 34478554]; csrA-sr1 RNA to promote base pairing between the sr1 RNA and the ahrC mRNA and to control arginine metabolism [PMID 31043113]; The peptide
- hutG (BSU_39380): histidine utilization
   product: formiminoglutamate hydrolase
   EC: 3.5.3.8
   reaction: H2O + N-formimidoyl-L-glutamate => formamide + L-glutamate (according to UniProt)
- hutH (BSU_39350): histidine utilization
   product: histidase
   EC: 4.3.1.3
   reaction: L-histidine => NH4+ + trans-urocanate (according to Swiss-Prot)
   localization: cytoplasm (according to Swiss-Prot)
- hutI (BSU_39370): histidine utilization
   product: imidazolone-5-propionate hydrolase
   EC: 3.5.2.7
   reaction: 4-imidazolone-5-propanoate + H2O => N-formimidoyl-L-glutamate (according to UniProt)
   localization: cytoplasm (according to Swiss-Prot)
- hutM (BSU_39390): histidine uptake
   product: histidine permease
   localization: cell membrane (according to UniProt)
- hutP (BSU_39340): regulation of histidine utilization
   product: transcriptional antiterminator
   cofactors: Mg2+ [PMID 29035529]; L-His [PMID 23748184]
   effectors: HutP binds its RNA target to cause antitermination in the presence of histidine [PMID 23748184]
- hutU (BSU_39360): histidine utilization
   product: urocanase
   EC: 4.2.1.49
   reaction: 4-imidazolone-5-propanoate => H2O + trans-urocanate (according to UniProt)
   localization: cytoplasm (according to Swiss-Prot)
- aimA (BSU_02120): low affinity uptake of serine, glutamate, asparagine, glycine, alanine, and beta-alanine
   product: amino acid importer A
   reaction: uptake of serine [PMID 32743959], glutamate [PMID 33481774], asparagine [PMID 38193659], glycine [PMID 38470260], diaminopropionate [PMID 38470260], alanine [PMID 38470260], and beta-alanine [PMID 38470260] (symport with H+)
   kinetics: KS for glutamate:; - 3.2 mM (at external KCl concentration of 0.1 mM) [PMID 33481774]; - 2.3 mM (at external KCl concentration of 5 mM) [PMID 33481774]
   localization: membrane [PMID 18763711]
- ansA (BSU_23580): asparagine degradation
   product: L-asparaginase
   EC: 3.5.1.1
   reaction: H2O + L-asparagine => L-aspartate + NH4+ (according to UniProt)
- ansB (BSU_23570): aspartate degradation
   product: L-aspartase
   EC: 4.3.1.1
   reaction: L-aspartate => fumarate + NH4+ (according to UniProt)
- ansR (BSU_23590): negative regulation of the ansA-ansB operon
   product: transcriptional regulator (Xre family)
   localization: cytoplasm (according to Swiss-Prot)
- ansZ (BSU_02690): utilization of asparagine
   product: L-asparaginase
   EC: 3.5.1.1
   reaction: H2O + L-asparagine => L-aspartate + NH4+(according to UniProt)
- bcaP (BSU_09460): uptake of branched-chain amino acids, threonine, serine, and asparagine
   product: amino acid transporter
   reaction: high affinity uptake of isoleucine and valine [PMID 25645558], (symport with H+); uptake of threonine [PMID 32743959], (symport with H+); uptake of serine [PMID 32743959], (symport with H+); uptake of asparagine [PMID 38193659], (symport with H+); uptake of diaminopropionic acid [PMID 38470260], (symport with H+)
   localization: cell membrane [PMID 18763711]
- yveA (BSU_34470): unknown
   product: similar to aspartate/ glutamate transporter
   localization: cell membrane (according to UniProt)
- adeR (BSU_31920): control of ald expression
   product: transcription activator (PucR family)
   reaction: transcription activation of ald gene expression in the presence of alanine [PMID 22797752]
   effectors: L-alanine [PMID 22797752]
   modification: phosphorylated on Ser-395 [PMID 20509597]
- aimA (BSU_02120): low affinity uptake of serine, glutamate, asparagine, glycine, alanine, and beta-alanine
   product: amino acid importer A
   reaction: uptake of serine [PMID 32743959], glutamate [PMID 33481774], asparagine [PMID 38193659], glycine [PMID 38470260], diaminopropionate [PMID 38470260], alanine [PMID 38470260], and beta-alanine [PMID 38470260] (symport with H+)
   kinetics: KS for glutamate:; - 3.2 mM (at external KCl concentration of 0.1 mM) [PMID 33481774]; - 2.3 mM (at external KCl concentration of 5 mM) [PMID 33481774]
   localization: membrane [PMID 18763711]
- ald (BSU_31930): alanine utilization
   product: L-alanine dehydrogenase
   EC: 1.4.1.1
   reaction: H2O + L-alanine + NAD+ => H+ + NADH + NH4+ + pyruvate (according to UniProt)
   cofactors: NADH [PMID 26202482]
   localization: cytoplasm (according to Swiss-Prot)
- sdaAA (BSU_15860): serine utilization
   product: L-serine deaminase (alpha chain)
   EC: 4.3.1.17
   reaction: L-serine => NH4+ + pyruvate (according to UniProt)
   cofactors: Fe-S cluster [PMID 22686449]
- sdaAB (BSU_15850): serine utilization
   product: L-serine deaminase (beta chain)
   EC: 4.3.1.17
   reaction: L-serine => NH4+ + pyruvate (according to UniProt)
   cofactors: Fe-S cluster [PMID 29292548]
- yrbD (BSU_27810): uptake of alanine
   product: sodium/proton-dependent alanine transporter
- aimB (BSU_02060): uptake of threonine and serine
   product: amino acid permease
   reaction: uptake of threonine and serine [PMID 32743959], (symport with H+); uptake of diaminopropionate [PMID 38470260], (symport with H+)
   localization: cell membrane (according to UniProt)
- bcaP (BSU_09460): uptake of branched-chain amino acids, threonine, serine, and asparagine
   product: amino acid transporter
   reaction: high affinity uptake of isoleucine and valine [PMID 25645558], (symport with H+); uptake of threonine [PMID 32743959], (symport with H+); uptake of serine [PMID 32743959], (symport with H+); uptake of asparagine [PMID 38193659], (symport with H+); uptake of diaminopropionic acid [PMID 38470260], (symport with H+)
   localization: cell membrane [PMID 18763711]
- gcvH (BSU_32800): glycine utilization
   product: glycine cleavage system protein H
   reaction: degradation of glycine. gcvH shuttles the methylamine group of glycine from gcvPB to gcvT (according to UniProt); assembly of lipoate, and transfer of the cofactor to pdhC, odhB, acoC, and bkdB
   cofactors: lipoic acid (on Lys-63), lipoylated by lipM [PMID 20882995], can probably be removed by srtN [PMID 28900027]
- gcvPA (BSU_24560): glycine utilization
   product: glycine decarboxylase (subunit 1)
   EC: 1.4.4.2
   reaction: glycine + H+ + N6-lipoyl-L-lysyl-[glycine-cleavage complex H protein] => (R)-N6-(S8-aminomethyldihydrolipoyl)-L-lysyl-[glycine-cleavage complex H protein] + CO2 (according to UniProt)
- gcvPB (BSU_24550): glycine utilization
   product: glycine decarboxylase (subunit 2)
   EC: 1.4.4.2
   reaction: glycine + H+ + N6-lipoyl-L-lysyl-[glycine-cleavage complex H protein] => (R)-N6-(S8-aminomethyldihydrolipoyl)-L-lysyl-[glycine-cleavage complex H protein] + CO2 (according to UniProt)
   cofactors: pyridoxal phosphate (according to UniProt)
   localization: cytoplasm (according to UniProt)
- gcvT (BSU_24570): glycine utilization
   product: aminomethyltransferase (glycine cleavage system protein T)
   EC: 2.1.2.10
   reaction: (6S)-5,6,7,8-tetrahydrofolate + (R)-N6-(S8-aminomethyldihydrolipoyl)-L-lysyl-[protein] => (6R)-5,10-methylene-5,6,7,8-tetrahydrofolate + (R)-N6-dihydrolipoyl-L-lysyl-[protein] + NH4+ (according to UniProt)
   cofactors: tetrahydrofolate
- kbl (BSU_17000): threonine utilization
   product: 2-amino-3-ketobutyrate CoA ligase
   EC: 2.3.1.29
   reaction: H+ + L-alanine + pimeloyl-[ACP] => 8-amino-7-oxononanoate + CO2 + holo-[ACP] (according to UniProt)
   cofactors: PLP (according to UniProt)
- tdh (BSU_16990): threonine utilization
   product: L-threonine dehydrogenase
   EC: 1.1.1.103
   reaction: L-threonine + NAD+ => (2S)-2-amino-3-oxobutanoate + H+ + NADH (according to UniProt)
   cofactors: NAD+ (according to UniProt)
   localization: cytoplasm (according to Swiss-Prot)
- bcaP (BSU_09460): uptake of branched-chain amino acids, threonine, serine, and asparagine
   product: amino acid transporter
   reaction: high affinity uptake of isoleucine and valine [PMID 25645558], (symport with H+); uptake of threonine [PMID 32743959], (symport with H+); uptake of serine [PMID 32743959], (symport with H+); uptake of asparagine [PMID 38193659], (symport with H+); uptake of diaminopropionic acid [PMID 38470260], (symport with H+)
   localization: cell membrane [PMID 18763711]
- bcd (BSU_24080): utilization of branched-chain amino acids
   product: valine dehydrogenase, isoleucine dehydrogenase, L-leucine dehydrogenase
   EC: 1.4.1.9
   reaction: L-valine + H2O + NAD+ => 3-methyl-2-oxobutyrate + NH4+ + NADH + H+ [PMID 40541930]; L-leucine + H2O + NAD+ => 4-methyl-2-oxovalerate + NH4+ + NADH + H+ [PMID 40541930]; L-isoleucine + H2O + NAD+ => 3-methyl-2-oxovalerate + NH4+ + NADH + H+ [PMID 40541930]
- bkdAA (BSU_24050): utilization of branched-chain keto acids
   product: 2-oxoisovalerate dehydrogenase (E1 alpha subunit)
   EC: 1.2.4.4
   reaction: 3-methyl-2-oxobutanoate + [dihydrolipoyllysine-residue (2-methylpropanoyl)transferase]-(R)-N6-lipoyl-L-lysine + H+ => [dihydrolipoyllysine-residue (2-methylpropanoyl)transferase]-(R)-N6-(S8-2-methylpropanoyldihydrolipoyl)-L-lysine + CO2 (according to UniProt)
   cofactors: TPP [PMID 35988322]
   localization: Membrane-proximal (Spotty) [PMID 16479537]
- bkdAB (BSU_24040): utilization of branched-chain keto acids
   product: 2-oxoisovalerate dehydrogenase (E1 beta subunit)
   EC: 1.2.4.4
   reaction: 3-methyl-2-oxobutanoate + [dihydrolipoyllysine-residue (2-methylpropanoyl)transferase]-(R)-N6-lipoyl-L-lysine + H+ => [dihydrolipoyllysine-residue (2-methylpropanoyl)transferase]-(R)-N6-(S8-2-methylpropanoyldihydrolipoyl)-L-lysine + CO2 (according to UniProt)
   localization: Cytoplasm (Homogeneous) [PMID 16479537]
- bkdB (BSU_24030): utilization of branched-chain keto acids
   product: 2-oxoisovalerate dehydrogenase (E2 subunit, lipoamide acyltransferase)
   EC: 2.3.1.168
   reaction: (R)-N6-dihydrolipoyl-L-lysyl-[protein] + 2-methylpropanoyl-CoA => (R)-N6-(S8-2-methylpropanoyldihydrolipoyl)-L-lysyl-[protein] + CoA (according to UniProt)
   cofactors: lipoic acid (on Lys-44), can probably be removed by srtN [PMID 28900027]
   localization: Nucleoid (Heterogeneous) [PMID 16479537]
- bkdR (BSU_24100): regulation of branched-chain amino acid utilization
   product: transcriptional activator (for sigL-dependent promoter)
- buk (BSU_24070): utilization of branched-chain keto acids
   product: butyrate kinase
   EC: 2.7.2.7
   reaction: ATP + butanoate => ADP + butanoyl phosphate (according to UniProt)
   localization: cytoplasm (according to Swiss-Prot)
- citB (BSU_18000): TCA cycle
   product: aconitase, trigger enzyme
   EC: 4.2.1.3
   reaction: citrate => isocitrate (according to UniProt); 3-hydroxybutane-1,2,3-tricarboxylate => 2-methyl-cis-aconitate + H2O (according to UniProt); Binding to iron responsive elements (IRE RNA) in the absence of the FeS cluster [PMID 23354745, 10468622]; 2-methylaconitate => 2-methyl-isocitrate in the methylcitric acid cycle [PMID 28956599]
   cofactors: FeS cluster [PMID 29292548]
- lpdV (BSU_24060): utilization of branched-chain keto acids
   product: 2-oxoisovalerate dehydrogenase (E3 subunit, dihydrolipoamide dehydrogenase)
   EC: 1.8.1.4
   reaction: (R)-N6-dihydrolipoyl-L-lysyl-[protein] + NAD+ => (R)-N6-lipoyl-L-lysyl-[protein] + H+ + NADH (according to UniProt)
   cofactors: FAD (according to UniProt)
- mmgA (BSU_24170): mother cell metabolism, leucine utilization
   product: degradative acetoacetyl-CoA thiolase
   EC: 2.3.1.9
   reaction: 2 acetyl-CoA => CoA + acetoacetyl-CoA  [PMID 19935659]
- mmgB (BSU_24160): mother cell metabolism
   product: 3-hydroxyacyl-CoA dehydrogenase (acetoacetyl-CoA)
   EC: 1.1.1.157
   reaction: (3S)-hydroxybutanoyl-CoA + NADP+ => acetoacetyl-CoA + H+ + NADPH (according to UniProt)
- mmgC (BSU_24150): mother cell metabolism
   product: acyl-CoA dehydrogenase
   reaction: A + 2,3-saturated acyl-CoA => 2,3-dehydroacyl-CoA + AH2 (according to UniProt)
   cofactors: FAD (according to UniProt)
- mmgD (BSU_24140): mother cell metabolism
   product: 2-methylcitrate synthase
   EC: 2.3.3.5
   reaction: propionyl-CoA + H2O + oxaloacetate => 2-methylcitrate + CoA [PMID 28956599]; does also have (albeit weaker) citrate synthase activity [PMID 28956599]; acetyl-CoA + H2O + oxaloacetate => citrate + CoA + H+ (according to UniProt)
- mmgE (BSU_24130): mother cell metabolism
   product: 2-methylcitrate dehydratase
   EC: 4.2.1.79
   reaction: 2-methylcitrate => 2-methylaconitate [PMID 28956599]; citrate => cis-aconitate + H2O (according to UniProt)
   cofactors: Fe-S cluster [PMID 29292548]
- mmgF (BSU_24120): mother cell metabolism
   product: methylisocitrate lyase
   EC: 4.1.3.30
   reaction: 2-methyl-isocitrate => pyruvate + succinate [PMID 28956599]; 3-hydroxybutane-1,2,3-tricarboxylate => pyruvate + succinate (according to UniProt)
- ptb (BSU_24090): utilization of branched-chain keto acids
   product: phosphate butyryltransferase
   EC: 2.3.1.19
   reaction: butanoyl-CoA + phosphate => butanoyl phosphate + CoA (according to UniProt)
- yngE (BSU_18210): mother cell metabolism, leucine utilization
   product: methylcrotonoyl-CoA carboxylase, subunit
   EC: 6.4.1.4
   reaction: 3-methylbut-2-enoyl-CoA + Biotin-CO2 -- 3-methyl-glutaconyl-CoA +  biotin [PMID 19935659]
- yngF (BSU_18220): mother cell metabolism, leucine utilization
   product: methylglutaconyl-CoA hydratase
   EC: 4.2.1.18
   reaction: 3-methylglutaconyl-CoA --→(S)-3-hydroxy-3-methylglutaryl-CoA [PMID 19935659]
- yngG (BSU_18230): mother cell metabolism, leucine utilization
   product: 3-hydroxy-3-methylglutaryl-coenzyme A (HMG-CoA) lyase
   EC: 4.1.3.4
   reaction: (S)-3-hydroxy-3-methylglutaryl-CoA => acetyl-CoA + acetoacetate [PMID 19935659]
- yngH (BSU_18240): mother cell metabolism, leucine utilization
   product: methylcrotonoyl-CoA carboxylase, subunit
   EC: 6.4.1.4
   reaction: ATP + hydrogencarbonate + N6-biotinyl-L-lysyl-[protein] => ADP + H+ + N6-carboxybiotinyl-L-lysyl-[protein] + phosphate (according to UniProt); acetyl-CoA + ATP + hydrogencarbonate => ADP + H+ + malonyl-CoA + phosphate (according to UniProt)
   cofactors: biotin
- yngHB (BSU_18239): mother cell metabolism, leucine utilization
   product: acyl-CoA carboxylase subunit
   cofactors: biotin [PMID 24816803]
- yngI (BSU_18250): mother cell metabolism, leucine utilization
   product: aceto-acetyl-CoA ligase
   EC: 6.2.1.16
   reaction: ATP + acetoacetate + CoA <=> AMP + diphosphate + acetoacetyl-CoA [PMID 19935659]
- yngJ (BSU_18260): mother cell metabolism, leucine utilization
   product: 3-methylbutanoyl-CoA dehydrogenase
   EC: 1.3.99.10
   reaction: 3-methylbutanoyl-CoA -→ 3-methylbut-2-enoyl-CoA [PMID 19935659]; A + 2,3-saturated acyl-CoA => 2,3-dehydroacyl-CoA + AH2 (according to UniProt)
   cofactors: FAD (according to UniProt)
- gabD (BSU_03910): utilization of gamma-amino butyric acid
   product: succinate-semialdehyde dehydrogenase (NADP)
   reaction: H2O + NADP+ + succinate semialdehyde => 2 H+ + NADPH + succinate (according to UniProt)
- gabP (BSU_06310): utilization of gamma-amino butyric acid
   product: gamma-aminobutyrate permease
   reaction: uptake of gamma-amino butyrate [PMID 24142252]; minor transporter for proline (allows growth with proline in the absence of the major transporters putP and opuE) [PMID 24142252]
   localization: cell membrane (according to UniProt)
- gabR (BSU_03890): regulation of gamma-amino butyric acid utilization
   product: transcription regulator
   reaction: transcription activation of the gabT-gabD operon in the presence  of GABA and PLP, transcription repression of gabR [PMID 15223311]
   cofactors: gamma-aminobutyric acid, PLP [PMID 31848410, 24127574]
   effectors: activation of gabT-gabD expression is triggered by gamma-amino butyrate and pyridoxalphosphate [PMID 15223311]; in the absence of GABA, GabR represses gabT-gabD expression, whereas binding of GABA to GabR results in a conformational change resulting in activation of transcription [PMID 32147931]
- gabT (BSU_03900): utilization of gamma-amino butyric acid
   product: gamma-aminobutyrate transaminase
   EC: 2.6.1.19
   reaction: 4-aminobutanoate + 2-oxoglutarate => succinate semialdehyde + L-glutamate (according to UniProt); (S)-3-amino-2-methylpropanoate + 2-oxoglutarate => 2-methyl-3-oxopropanoate + L-glutamate (according to UniProt); the protein was reported to be involved in norspermidine production and biofilm disassembly [PMID 22541437]; however, this is not the case [PMID 24529384]and the original paper has been retracted
   cofactors: PLP (according to UniProt)

Parent categories: Metabolism > Amino acid/ nitrogen metabolism

Sub-categories: Utilization of glutamine/ glutamate; Utilization of gamma-amino butyric acid; Utilization of proline; Utilization of asparagine/ aspartate; Utilization of alanine/ serine; Utilization of threonine/ glycine; Utilization of arginine/ ornithine; Utilization of histidine; Utilization of branched-chain amino acids
